EGD2 (SGD:S000001236)
Organism: Saccharomyces cerevisiae S288C
Type: Gene Ontology causal activity model

Annotated activities:
- EGD2 acts in cotranslational protein targeting to membrane (has end location endoplasmic reticulum membrane) [genetic interaction: PMID 10518932]
- EGD2 has obsolete unfolded protein binding [mutant phenotype: PMID 9482879]
- EGD2 has phosphatidic acid binding [direct assay: PMID 16343487]
- EGD2 has phosphatidylinositol-3,5-bisphosphate binding [direct assay: PMID 16343487]
- EGD2 has phosphatidylinositol-3-phosphate binding [direct assay: PMID 16343487]
- EGD2 has phosphatidylinositol-4-phosphate binding [direct assay: PMID 16343487]
Other statements:
- EGD2 (part of nascent polypeptide-associated complex) [direct assay: PMID 10219998]